L-Phenylalanine_biomass (cpd29811) in ModelSEED biochemistry

Formed in:
- L-Phenylalanyl-tRNA(Phe) <=> tRNA(Phe) + L-Phenylalanine_biomass (rxn31129)
- L-Phenylalanine <=> L-Phenylalanine_biomass (rxn34290)